2',7'-dichlorofluorescein
Bos taurus, Comparative Toxicogenomics Database, MeSH C037631

Interactions in context:
- CAT protein results in increased oxidation of 2',7'-dichlorofluorescein (PMID 16079130)
